Organism: Homo sapiens
Source: HGNC, mainclass

Members (3):
SLC43A1, SLC43A2, SLC43A3

Category: Solute carrier family 43